Reaction: Galactosylceramide + UDP-D-galactose <=> Galabiosylceramide + UDP
KEGG reaction R06234

Equation:
Galactosylceramide + UDP-D-galactose <=> Galabiosylceramide + UDP

Enzymes:
(EC 2.4.1.-)

Comment:
Same as: R04016

Cross-references:
RHEA: 60063
